Curated chemical-gene interactions, Comparative Toxicogenomics Database (part 30 of 37)
Organism: Rattus norvegicus

- the compound affects brain development, in Dentate Gyrus (PMID 33441873)
- [the compound affects brain development] which affects hippocampus development, in CA1 Region, Hippocampal (PMID 33441873)
- the compound results in increased branching involved in mammary gland duct morphogenesis, in Mammary Glands, Animal (PMID 27178563)
- Genistein inhibits the reaction [the compound results in increased branching involved in mammary gland duct morphogenesis], in Mammary Glands, Animal (PMID 27178563)
- indole-3-carbinol inhibits the reaction [the compound results in increased branching involved in mammary gland duct morphogenesis], in Mammary Glands, Animal (PMID 27178563)
- the compound affects calcium ion homeostasis, in Sertoli Cells (PMID 27189055)
- the compound affects calcium ion homeostasis, in Myocytes, Cardiac, Sarcoplasmic Reticulum (PMID 28324061)
- Mifepristone inhibits the reaction [progesterone-11-bovine serum albumin inhibits the reaction [the compound affects calcium ion homeostasis]], in Myocytes, Cardiac, Sarcoplasmic Reticulum (PMID 28324061)
- Mifepristone inhibits the reaction [Progesterone inhibits the reaction [the compound affects calcium ion homeostasis]], in Myocytes, Cardiac, Sarcoplasmic Reticulum (PMID 28324061)
- progesterone-11-bovine serum albumin inhibits the reaction [the compound affects calcium ion homeostasis], in Myocytes, Cardiac, Sarcoplasmic Reticulum (PMID 28324061)
- Progesterone inhibits the reaction [the compound affects calcium ion homeostasis], in Myocytes, Cardiac, Sarcoplasmic Reticulum (PMID 28324061)
- afimoxifene inhibits the reaction [the compound promotes the reaction [Glutamic Acid results in increased calcium ion import]], in Hippocampus, Neurons, Cells, Cultured, Intracellular Space (PMID 30707916)
- the compound affects the reaction [U 0126 inhibits the reaction [Glutamic Acid results in increased calcium ion import]], in Hippocampus, Neurons, Cells, Cultured, Intracellular Space (PMID 30707916)
- the compound inhibits the reaction [Dihydrotestosterone promotes the reaction [Glutamic Acid results in increased calcium ion import]], in Hippocampus, Neurons, Cells, Cultured, Intracellular Space (PMID 30707916)
- the compound inhibits the reaction [Estradiol promotes the reaction [Glutamic Acid results in increased calcium ion import]], in Hippocampus, Neurons, Cells, Cultured, Intracellular Space (PMID 30707916)
- the compound promotes the reaction [Glutamic Acid results in increased calcium ion import], in Hippocampus, Neurons, Cells, Cultured, Intracellular Space (PMID 30707916)
- the compound promotes the reaction [N-Methylaspartate results in increased calcium ion import], in Hippocampus, Neurons, Cells, Cultured, Intracellular Space (PMID 30707916)
- Dizocilpine Maleate inhibits the reaction [the compound promotes the reaction [Glutamic Acid results in increased calcium ion import]], in Hippocampus, Neurons, Cells, Cultured, Intracellular Space (PMID 30707916)
- Dizocilpine Maleate inhibits the reaction [the compound promotes the reaction [N-Methylaspartate results in increased calcium ion import]], in Hippocampus, Neurons, Cells, Cultured, Intracellular Space (PMID 30707916)
- SB 203580 inhibits the reaction [the compound promotes the reaction [Glutamic Acid results in increased calcium ion import]], in Hippocampus, Neurons, Cells, Cultured, Intracellular Space (PMID 30707916)
- the compound results in increased cAMP biosynthetic process, in Heart Ventricles, Muscle Cells (PMID 24140712)
- the compound results in increased cardiac muscle cell contraction, in Heart Ventricles, Myocytes, Cardiac, Cells, Cultured (PMID 25723814)
- the compound results in increased cardiac muscle cell contraction, in Heart Ventricles, Myocytes, Cardiac (PMID 28324061)
- Mifepristone inhibits the reaction [progesterone-11-bovine serum albumin inhibits the reaction [the compound results in increased cardiac muscle cell contraction]], in Heart Ventricles, Myocytes, Cardiac (PMID 28324061)
- Mifepristone inhibits the reaction [Progesterone inhibits the reaction [the compound results in increased cardiac muscle cell contraction]], in Heart Ventricles, Myocytes, Cardiac (PMID 28324061)
- Pertussis Toxin inhibits the reaction [Progesterone inhibits the reaction [the compound results in increased cardiac muscle cell contraction]], in Heart Ventricles, Myocytes, Cardiac (PMID 28324061)
- progesterone-11-bovine serum albumin inhibits the reaction [the compound results in increased cardiac muscle cell contraction], in Heart Ventricles, Myocytes, Cardiac (PMID 28324061)
- Progesterone inhibits the reaction [the compound results in increased cardiac muscle cell contraction], in Heart Ventricles, Myocytes, Cardiac (PMID 28324061)
- Wortmannin inhibits the reaction [Progesterone inhibits the reaction [the compound results in increased cardiac muscle cell contraction]], in Heart Ventricles, Myocytes, Cardiac (PMID 28324061)
- the compound results in increased cardiac muscle hypertrophy, in Fetus, Myocytes, Cardiac, Cell Line (PMID 37611474)
- 18alpha-glycyrrhetinic acid inhibits the reaction [[[the compound results in increased detection of oxidative stress] which results in decreased catalase activity] which results in decreased activity of CAT protein], in Liver (PMID 39722417)
- [the compound results in increased detection of oxidative stress] which results in decreased catalase activity, in Liver (PMID 39722417)
- [the compound results in increased detection of oxidative stress] which results in decreased catalase activity, in Kidney (PMID 39722417)
- [[the compound results in increased detection of oxidative stress] which results in decreased catalase activity] which results in decreased activity of CAT protein, in Liver (PMID 39722417)
- [[the compound results in increased detection of oxidative stress] which results in decreased catalase activity] which results in decreased activity of CAT protein, in Kidney (PMID 39722417)
- the compound results in decreased cell death, in Hippocampus, Oligodendroglia (PMID 27364615)
- Fulvestrant inhibits the reaction [the compound results in decreased cell death], in Hippocampus, Oligodendroglia (PMID 27364615)
- the compound results in increased cell growth, in Prostate, Epithelial Cells, Cells, Cultured (PMID 28928807)
- the compound results in increased cell migration, in Heart, Fibroblasts, Cells, Cultured (PMID 27025157)
- the compound inhibits the reaction [Estradiol results in decreased cell motility], in Blood Vessels, Myocytes, Smooth Muscle (PMID 24347325)
- the compound results in decreased cell motility, in Cells, Cultured (PMID 24460192)
- the compound results in decreased cell motility, in Liver, Epithelial Cells (PMID 24460192)
- the compound results in increased cell motility, in Hippocampus, Neurons (PMID 24231043)
- the compound results in increased cell motility, in Cells, Cultured (PMID 24231043)
- LPAR1 protein promotes the reaction [the compound results in decreased cell motility], in Cells, Cultured (PMID 24460192)
- LPAR1 protein promotes the reaction [the compound results in decreased cell motility], in Liver, Epithelial Cells (PMID 24460192)
- LPAR3 protein promotes the reaction [the compound results in decreased cell motility], in Cells, Cultured (PMID 24460192)
- LPAR3 protein promotes the reaction [the compound results in decreased cell motility], in Liver, Epithelial Cells (PMID 24460192)
- 2-(2-amino-3-methoxyphenyl)-4H-1-benzopyran-4-one inhibits the reaction [the compound results in increased cell population proliferation], in Heart, Fibroblasts, Cells, Cultured (PMID 27025157)
- 4-(6-bromo-1,3-benzodioxol-5-yl)-3a,4,5,9b-3H-cyclopenta(c)quinoline inhibits the reaction [the compound results in increased cell population proliferation], in Aorta, Myocytes, Smooth Muscle, Cell Line (PMID 30677511)
- the compound affects cell population proliferation, in Hippocampus, Neural Stem Cells, Cells, Cultured (PMID 25381574)
- [the compound co-treated with Diethylhexyl Phthalate] promotes the reaction [Diethylnitrosamine results in increased cell population proliferation], in Lung, Epithelial Cells (PMID 36608567)
- [the compound co-treated with Genistein] results in increased cell population proliferation, in Mammary Glands, Animal (PMID 24884420)
- [the compound co-treated with indole-3-carbinol] results in increased cell population proliferation, in Prostate (PMID 24257414)
- [the compound co-treated with Testosterone] results in increased cell population proliferation, in Prostate, Epithelial Cells (PMID 26496021)
- the compound inhibits the reaction [WNT3A protein results in increased cell population proliferation], in Hippocampus, Neural Stem Cells, Cells, Cultured (PMID 25381574)
- the compound promotes the reaction [Diethylhexyl Phthalate promotes the reaction [Diethylnitrosamine results in increased cell population proliferation]], in Lung, Epithelial Cells (PMID 36608567)
- the compound promotes the reaction [Diethylnitrosamine results in increased cell population proliferation], in Lung, Epithelial Cells (PMID 36608567)
- the compound promotes the reaction [DKK1 protein results in decreased cell population proliferation], in Hippocampus, Neural Stem Cells, Cells, Cultured (PMID 25381574)
- the compound promotes the reaction [Estradiol results in increased cell population proliferation], in Incisor, Epithelial Cells, Cell Line (PMID 25004094)
- the compound results in decreased cell population proliferation, in Sertoli Cells, Cells, Cultured (PMID 25461909)
- the compound results in decreased cell population proliferation, in Neural Stem Cells, Cells, Cultured (PMID 25963729)
- the compound results in decreased cell population proliferation, in Hippocampus, Neural Stem Cells (PMID 25963729)
- the compound results in decreased cell population proliferation, in Hippocampus (PMID 25381574)
- the compound results in decreased cell population proliferation, in Brain, Lateral Ventricles (PMID 25381574)
- the compound results in decreased cell population proliferation, in Neural Stem Cells, Oligodendroglia, Cells, Cultured (PMID 25084756)
- the compound results in decreased cell population proliferation, in Hippocampus, Dentate Gyrus (PMID 25084756)
- the compound results in decreased cell population proliferation, in Fetus, Sertoli Cells (PMID 30557795)
- the compound results in increased cell population proliferation, in Prostate (PMID 24257414, 32753632)
- the compound results in increased cell population proliferation, in Ameloblasts (PMID 25004094)
- the compound results in increased cell population proliferation, in Incisor, Epithelial Cells, Cell Line (PMID 25004094)
- the compound results in increased cell population proliferation, in Mammary Glands, Animal (PMID 22649256, 24884420)
- the compound results in increased cell population proliferation, in Heart, Fibroblasts, Cells, Cultured (PMID 27025157)
- the compound results in increased cell population proliferation, in Breast (PMID 26877094)
- the compound results in increased cell population proliferation, in Adipose Tissue, White, Adipocytes (PMID 28657538)
- the compound results in increased cell population proliferation, in Aorta, Myocytes, Smooth Muscle, Cell Line (PMID 30677511)
- the compound results in increased cell population proliferation, in Mammary Glands, Animal, Epithelial Cells (PMID 34186418)
- Curcumin inhibits the reaction [the compound results in decreased cell population proliferation], in Neural Stem Cells, Cells, Cultured (PMID 25963729)
- Curcumin inhibits the reaction [the compound results in decreased cell population proliferation], in Hippocampus, Neural Stem Cells (PMID 25963729)
- [Diethylhexyl Phthalate co-treated with the compound] results in increased cell population proliferation, in Mammary Glands, Animal, Epithelial Cells (PMID 34186418)
- DKK1 protein inhibits the reaction [Curcumin inhibits the reaction [the compound results in decreased cell population proliferation]], in Neural Stem Cells, Cells, Cultured (PMID 25963729)
- DKK1 protein promotes the reaction [the compound results in decreased cell population proliferation], in Neural Stem Cells, Cells, Cultured (PMID 25963729)
- Estradiol promotes the reaction [the compound results in increased cell population proliferation], in Incisor, Epithelial Cells, Cell Line (PMID 25004094)
- Fulvestrant inhibits the reaction [the compound promotes the reaction [Estradiol results in increased cell population proliferation]], in Incisor, Epithelial Cells, Cell Line (PMID 25004094)
- Fulvestrant inhibits the reaction [the compound results in increased cell population proliferation], in Heart, Fibroblasts, Cells, Cultured (PMID 27025157)
- Fulvestrant inhibits the reaction [the compound results in increased cell population proliferation], in Aorta, Myocytes, Smooth Muscle, Cell Line (PMID 30677511)
- Fulvestrant inhibits the reaction [Estradiol promotes the reaction [the compound results in increased cell population proliferation]], in Incisor, Epithelial Cells, Cell Line (PMID 25004094)
- Genistein inhibits the reaction [the compound results in increased cell population proliferation], in Mammary Glands, Animal (PMID 24884420)
- GSK3B mutant form inhibits the reaction [the compound results in decreased cell population proliferation], in Neural Stem Cells, Cells, Cultured (PMID 25963729)
- Lithium Chloride inhibits the reaction [the compound results in decreased cell population proliferation], in Neural Stem Cells, Cells, Cultured (PMID 25963729)
- Lithium Chloride promotes the reaction [Curcumin inhibits the reaction [the compound results in decreased cell population proliferation]], in Neural Stem Cells, Cells, Cultured (PMID 25963729)
- Losartan inhibits the reaction [the compound results in increased cell population proliferation], in Aorta, Myocytes, Smooth Muscle, Cell Line (PMID 30677511)
- [the compound results in increased nuclear estrogen receptor activity] which results in increased cell surface receptor signaling pathway, in Dentate Gyrus (PMID 28255459)
- [[the compound results in increased nuclear estrogen receptor activity] which results in increased cell surface receptor signaling pathway] which results in increased positive regulation of long-term synaptic potentiation, in Dentate Gyrus (PMID 28255459)
- the compound affects cellular calcium ion homeostasis, in PC12 Cells (PMID 33582411)
- [the compound co-treated with Dietary Fats] results in increased cellular lipid metabolic process, in Serum (PMID 24472609)
- the compound results in decreased cellular metabolic process, in PC12 Cells (PMID 33582411)
- the compound results in decreased cellular metabolic process, in Hippocampus, Cells, Cultured (PMID 33441873)
- the compound results in decreased cellular metabolic process, in Kidney, Epithelial Cells, Cell Line (PMID 32636712)
- the compound results in decreased cellular metabolic process, in Insulin-Secreting Cells, Cell Line, Tumor (PMID 35461094, 35563431)
- the compound results in decreased cellular metabolic process, in Adipose Tissue, Stem Cells, Cells, Cultured (PMID 35996481)
- the compound results in decreased cellular metabolic process, in Spermatozoa (PMID 37915476)
- [ERBB2 protein results in increased susceptibility to the compound] which affects cellular metabolic process, in Mammary Glands, Animal, Cell Line, Tumor (PMID 38892447)
- NR4A1 protein inhibits the reaction [the compound results in decreased cellular metabolic process], in PC12 Cells (PMID 33582411)
- astragaloside A inhibits the reaction [the compound results in increased cellular response to DNA damage stimulus], in Prefrontal Cortex (PMID 34434659)
- astragaloside A inhibits the reaction [the compound results in increased cellular response to DNA damage stimulus], in Hippocampus (PMID 34434659)
- astragaloside A inhibits the reaction [the compound results in increased cellular response to DNA damage stimulus], in Corpus Striatum (PMID 34434659)
- the compound results in increased cellular response to DNA damage stimulus, in Pancreas, Cell Line, Transformed (PMID 25344109)
- the compound results in increased cellular response to DNA damage stimulus (PMID 30526071)
- the compound results in increased cellular response to DNA damage stimulus, in Prefrontal Cortex (PMID 34434659)
- the compound results in increased cellular response to DNA damage stimulus, in Hippocampus (PMID 34434659)
- the compound results in increased cellular response to DNA damage stimulus, in Corpus Striatum (PMID 34434659)
- Saponins inhibits the reaction [the compound results in increased cellular response to DNA damage stimulus], in Prefrontal Cortex (PMID 34434659)
- Saponins inhibits the reaction [the compound results in increased cellular response to DNA damage stimulus], in Hippocampus (PMID 34434659)
- Saponins inhibits the reaction [the compound results in increased cellular response to DNA damage stimulus], in Corpus Striatum (PMID 34434659)
- the compound results in increased cellular response to fluoride, in Incisor, Dental Enamel (PMID 27257137)
- the compound affects cellular response to UV-C, in Thyroid Gland, Cell Line, Transformed (PMID 26982218)
- [the compound affects cellular response to UV-C] which affects the expression of CDKN1A protein, in Thyroid Gland, Cell Line, Transformed (PMID 26982218)
- the compound affects cGMP biosynthetic process, in Hippocampus (PMID 32629208)
- the compound results in increased cholesterol biosynthetic process, in Serum (PMID 31979393)
- the compound results in increased cholesterol biosynthetic process, in Plasma (PMID 30997025)
- [boric acid results in increased abundance of Boron] inhibits the reaction [the compound results in increased cholesterol biosynthetic process], in Plasma (PMID 30997025)
- [Diethylhexyl Phthalate co-treated with the compound co-treated with Diethylhexyl Phthalate] results in decreased cholesterol biosynthetic process, in Serum (PMID 31979393)
- [the compound affects cholesterol homeostasis] which results in decreased abundance of Cholesterol, HDL, in Serum (PMID 34505250)
- [the compound affects cholesterol homeostasis] which results in increased abundance of Cholesterol, in Serum (PMID 33315269, 34505250, 36137816)
- [the compound affects cholesterol homeostasis] which results in increased abundance of Cholesterol, in Liver (PMID 36137816)
- [the compound affects cholesterol homeostasis] which results in increased abundance of Cholesterol Esters, in Liver (PMID 33243495)
- [the compound affects cholesterol homeostasis] which results in increased abundance of Cholesterol, LDL, in Serum (PMID 33315269, 34505250)
- the compound results in decreased cholesterol homeostasis, in Serum (PMID 28959593)
- the compound results in decreased cholesterol homeostasis, in Blood (PMID 30057697)
- [the compound results in decreased cholesterol homeostasis] which results in increased abundance of Cholesterol, in Serum (PMID 28959593)
- [the compound results in decreased cholesterol homeostasis] which results in increased abundance of Cholesterol, in Blood (PMID 30057697)
- Grape Seed Proanthocyanidins inhibits the reaction [[the compound affects cholesterol homeostasis] which results in decreased abundance of Cholesterol, HDL], in Serum (PMID 34505250)
- Grape Seed Proanthocyanidins inhibits the reaction [[the compound affects cholesterol homeostasis] which results in increased abundance of Cholesterol], in Serum (PMID 34505250)
- Grape Seed Proanthocyanidins inhibits the reaction [[the compound affects cholesterol homeostasis] which results in increased abundance of Cholesterol, LDL], in Serum (PMID 34505250)
- Nigella sativa oil inhibits the reaction [[the compound affects cholesterol homeostasis] which results in increased abundance of Cholesterol], in Serum (PMID 33315269)
- Nigella sativa oil inhibits the reaction [[the compound affects cholesterol homeostasis] which results in increased abundance of Cholesterol, LDL], in Serum (PMID 33315269)
- [Sodium Selenite co-treated with alpha-Tocopherol] inhibits the reaction [the compound results in decreased cholesterol homeostasis], in Blood (PMID 30057697)
- [Sodium Selenite co-treated with alpha-Tocopherol] inhibits the reaction [[the compound results in decreased cholesterol homeostasis] which results in increased abundance of Cholesterol], in Blood (PMID 30057697)
- thymoquinone inhibits the reaction [[the compound affects cholesterol homeostasis] which results in increased abundance of Cholesterol], in Serum (PMID 33315269)
- thymoquinone inhibits the reaction [[the compound affects cholesterol homeostasis] which results in increased abundance of Cholesterol, LDL], in Serum (PMID 33315269)
- the compound affects cholesterol metabolic process, in Liver (PMID 34165232, 35890622, 36597173)
- the compound affects cholesterol metabolic process, in Plasma (PMID 34067838)
- the compound affects cholesterol metabolic process, in Serum (PMID 31551937, 31661889, 33985639)
- [the compound affects cholesterol metabolic process] which results in decreased abundance of Cholesterol, in Serum (PMID 33985639)
- [the compound affects cholesterol metabolic process] which results in decreased abundance of Cholesterol, HDL, in Plasma (PMID 34067838)
- [the compound affects cholesterol metabolic process] which results in decreased abundance of Cholesterol, HDL, in Serum (PMID 31551937, 31661889, 33985639)
- [the compound affects cholesterol metabolic process] which results in decreased abundance of Cholesterol, HDL, in Liver (PMID 36597173)
- [the compound affects cholesterol metabolic process] which results in decreased abundance of Cholesterol, LDL, in Serum (PMID 33985639)
- [the compound affects cholesterol metabolic process] which results in increased abundance of Cholesterol, in Liver (PMID 34165232, 35890622, 36597173)
- [the compound affects cholesterol metabolic process] which results in increased abundance of Cholesterol, in Plasma (PMID 34067838)
- [the compound affects cholesterol metabolic process] which results in increased abundance of Cholesterol, in Serum (PMID 31551937, 31661889)
- [the compound affects cholesterol metabolic process] which results in increased abundance of Cholesterol, LDL, in Plasma (PMID 34067838)
- [the compound affects cholesterol metabolic process] which results in increased abundance of Cholesterol, LDL, in Serum (PMID 31551937, 31661889)
- [the compound affects cholesterol metabolic process] which results in increased abundance of Cholesterol, LDL, in Liver (PMID 36597173)
- the compound promotes the reaction [[Fructose affects cholesterol metabolic process] which results in decreased abundance of Cholesterol, HDL], in Serum (PMID 31661889)
- the compound promotes the reaction [[Fructose affects cholesterol metabolic process] which results in increased abundance of Cholesterol], in Serum (PMID 31661889)
- cyanidin-3-O-beta-glucopyranoside inhibits the reaction [[the compound affects cholesterol metabolic process] which results in decreased abundance of Cholesterol, HDL], in Liver (PMID 36597173)
- cyanidin-3-O-beta-glucopyranoside inhibits the reaction [[the compound affects cholesterol metabolic process] which results in increased abundance of Cholesterol], in Liver (PMID 36597173)
- cyanidin-3-O-beta-glucopyranoside inhibits the reaction [[the compound affects cholesterol metabolic process] which results in increased abundance of Cholesterol, LDL], in Liver (PMID 36597173)
- [Fructose co-treated with the compound] affects cholesterol metabolic process, in Serum (PMID 31661889)
- [[Fructose co-treated with the compound] affects cholesterol metabolic process] which results in increased abundance of Cholesterol, LDL, in Serum (PMID 31661889)
- Fructose promotes the reaction [[the compound affects cholesterol metabolic process] which results in decreased abundance of Cholesterol, HDL], in Serum (PMID 31661889)
- Fructose promotes the reaction [[the compound affects cholesterol metabolic process] which results in increased abundance of Cholesterol], in Serum (PMID 31661889)
- lithospermate B inhibits the reaction [[the compound affects cholesterol metabolic process] which results in increased abundance of Cholesterol], in Liver (PMID 34165232)
- Resveratrol analog inhibits the reaction [[the compound affects cholesterol metabolic process] which results in decreased abundance of Cholesterol, HDL], in Plasma (PMID 34067838)
- Resveratrol analog inhibits the reaction [[the compound affects cholesterol metabolic process] which results in increased abundance of Cholesterol], in Plasma (PMID 34067838)
- Resveratrol analog inhibits the reaction [[the compound affects cholesterol metabolic process] which results in increased abundance of Cholesterol, LDL], in Plasma (PMID 34067838)
- the compound results in increased choline metabolic process, in Liver (PMID 24449424)
- the compound results in decreased citrate synthase activity, in Liver, Mitochondria (PMID 31344369)
- the compound results in increased collagen biosynthetic process, in Heart, Fibroblasts, Cells, Cultured (PMID 27025157)
- the compound analog results in increased collagen fibril organization, in Endometrium (PMID 33582552)
- [the compound co-treated with Dietary Fats] results in increased collagen fibril organization, in Liver (PMID 36466761)
- the compound promotes the reaction [NG-Nitroarginine Methyl Ester results in increased collagen fibril organization], in Kidney (PMID 37718616)
- the compound results in increased collagen fibril organization, in Lung (PMID 38027817)
- the compound results in increased collagen fibril organization, in Liver (PMID 37570835)
- Captopril inhibits the reaction [the compound results in increased collagen fibril organization], in Lung (PMID 38027817)
- [icatibant co-treated with Captopril] inhibits the reaction [the compound results in increased collagen fibril organization], in Lung (PMID 38027817)
- Losartan inhibits the reaction [the compound results in increased collagen fibril organization], in Lung (PMID 38027817)
- Resveratrol inhibits the reaction [the compound analog results in increased collagen fibril organization], in Endometrium (PMID 33582552)
- Resveratrol inhibits the reaction [the compound results in increased collagen fibril organization], in Liver (PMID 37570835)
- the compound affects copper ion homeostasis, in Lung (PMID 33645299)
- the compound affects copper ion homeostasis, in Liver (PMID 32394729)
- [the compound affects copper ion homeostasis] which results in decreased abundance of Copper, in Liver (PMID 32394729)
- [the compound affects copper ion homeostasis] which results in increased abundance of Copper, in Lung (PMID 33645299)
- the compound affects corticosterone secretion, in Adrenal Glands (PMID 24323913)
- [Diethylhexyl Phthalate co-treated with the compound] results in increased corticosterone secretion, in Serum (PMID 38152552)
- the compound results in increased creatine kinase activity, in Serum (PMID 30496632)
- the compound affects creatine metabolic process, in Plasma (PMID 35192832)
- 18alpha-glycyrrhetinic acid inhibits the reaction [[the compound affects creatinine metabolic process] which results in increased abundance of Creatinine], in Serum (PMID 39722417)
- the compound affects creatinine metabolic process, in Serum (PMID 31091348, 33985639, 39722417)
- [the compound affects creatinine metabolic process] which results in increased abundance of Creatinine, in Serum (PMID 31091348, 33985639, 39722417)
- the compound results in increased creatinine metabolic process, in Plasma (PMID 30997025)
- [the compound results in increased creatinine metabolic process] which results in increased abundance of Creatinine, in Plasma (PMID 30997025)
- [boric acid results in increased abundance of Boron] inhibits the reaction [[the compound results in increased creatinine metabolic process] which results in increased abundance of Creatinine], in Plasma (PMID 30997025)
- Luteolin inhibits the reaction [[the compound affects creatinine metabolic process] which results in increased abundance of Creatinine], in Serum (PMID 31091348)
- the compound results in decreased cytochrome-c oxidase activity, in Liver, Mitochondria (PMID 26450347)
- the compound results in decreased cytoplasm organization, in Vagina (PMID 25448896)
- the compound results in increased D-alanine:2-oxoglutarate aminotransferase activity, in Serum (PMID 26450347)
- the compound results in decreased dendrite development, in Frontal Lobe, Astrocytes, Dendrites (PMID 35560535)
- the compound results in increased dendrite development, in Hippocampus, Neurons (PMID 24231043)
- the compound results in increased dendrite development, in Cells, Cultured (PMID 24231043)
- Dizocilpine Maleate inhibits the reaction [the compound results in increased dendrite development], in Hippocampus, Neurons (PMID 24231043)
- Dizocilpine Maleate inhibits the reaction [the compound results in increased dendrite development], in Cells, Cultured (PMID 24231043)
- Fulvestrant inhibits the reaction [the compound results in increased dendrite development], in Hippocampus, Neurons (PMID 24231043)
- Fulvestrant inhibits the reaction [the compound results in increased dendrite development], in Cells, Cultured (PMID 24231043)
- U 0126 inhibits the reaction [the compound results in increased dendrite development], in Hippocampus, Neurons (PMID 24231043)
- U 0126 inhibits the reaction [the compound results in increased dendrite development], in Cells, Cultured (PMID 24231043)
- the compound inhibits the reaction [[NGF protein results in increased neuron projection development] which results in increased dendritic branch], in PC12 Cells (PMID 34838597)
- HDAC2 protein affects the reaction [the compound inhibits the reaction [[NGF protein results in increased neuron projection development] which results in increased dendritic branch]], in PC12 Cells (PMID 34838597)

Compound: bisphenol A (MeSH C006780)
